Organism: Drosophila ananassae (Fruit fly)

Member: Ubiquinone biosynthesis protein COQ4 homolog, mitochondrial, gene GF24309, UniProt B3M6C8, EC 4.1.1.130
  a 4-hydroxy-3-methoxy-5-(all-trans-polyprenyl)benzoate + H(+) = a 2-methoxy-6-(all-trans-polyprenyl)phenol + CO2 [RHEA:81179]
  Cofactors: Zn(2+)
  Location: Mitochondrion inner membrane; Peripheral membrane protein; Matrix side
  Function: Lyase that catalyzes the C1-decarboxylation of 4-hydroxy-3-methoxy-5-(all-trans-polyprenyl)benzoic acid into 2-methoxy-6-(all-trans-polyprenyl)phenol during ubiquinone biosynthesis.
  Evidence for the pathway: by sequence model

Pathway: ubiquinone biosynthesis (cofactor biosynthesis) in Drosophila ananassae (Fruit fly).
